EC 1.1.1.41: isocitrate dehydrogenase (NAD+) (BRENDA) (part 6 of 6)

Protein in Phormia regina: studied in [Bulos 1984]
Natural substrates and products in Phormia regina: isocitrate + NAD+ -> 2-oxoglutarate + CO2 + NADH + H+ [Bulos 1984]
Cofactors in Phormia regina: NAD+ [Bulos 1984]
Metals and ions in Phormia regina: Mg2+ (required, active substrate is Mg-DL-isocitrate chelate) [Bulos 1984]; Mg2+ (free form inhibits) [Bulos 1984]
Inhibitors (-) in Phormia regina: Ca2+ [Bulos 1984]; Mg2+ (free form) [Bulos 1984]
Source tissue in Phormia regina: muscle (flight muscle) [Bulos 1984]

Protein in Solanum tuberosum: studied in [Tezuka 1982]
Natural substrates and products in Solanum tuberosum: isocitrate + NAD+ -> 2-oxoglutarate + CO2 + NADH + H+ [Tezuka 1982]
Cofactors in Solanum tuberosum: NAD+ [Tezuka 1982]
Inhibitors (-) in Solanum tuberosum: ATP [Tezuka 1982]; NADH [Tezuka 1982]
Localisation in Solanum tuberosum: mitochondrion [Tezuka 1982]
Temperature optimum in Solanum tuberosum: 25 °C [Tezuka 1982]

Protein in Oryza sativa: studied in [Abiko 2005]
Substrates and products in Oryza sativa: D-isocitrate + NAD+ -> 2-oxoglutarate + CO2 + NADH [Abiko 2005]
Cofactors in Oryza sativa: NAD+ [Abiko 2005]
Localisation in Oryza sativa: mitochondrion [Abiko 2005]
Source tissue in Oryza sativa: root [Abiko 2005]
Names used in Oryza sativa: IDH [Abiko 2005]; NAD-isocitrate dehydrogenase [Abiko 2005]

Protein in Pseudomonas aeruginosa: studied in [Mitchell 1996]
Substrates and products in Pseudomonas aeruginosa: D-isocitrate + NAD+ -> 2-oxoglutarate + CO2 + NADH [Mitchell 1996]
Cofactors in Pseudomonas aeruginosa: NAD+ [Mitchell 1996]
Purification in Pseudomonas aeruginosa: gel filtration [Mitchell 1996]
Names used in Pseudomonas aeruginosa: IDH [Mitchell 1996]; isocitrate dehydrogenase [Mitchell 1996]

Protein in Aspergillus niger: studied in [Plaut 1963]
Natural substrates and products in Aspergillus niger: isocitrate + NAD+ -> 2-oxoglutarate + CO2 + NADH + H+ [Plaut 1963]
Cofactors in Aspergillus niger: NAD+ [Plaut 1963]
Metals and ions in Aspergillus niger: Mg2+ [Plaut 1963]
Localisation in Aspergillus niger: mitochondrion [Plaut 1963]

Protein in Cavia porcellus: studied in [Plaut 1963]
Natural substrates and products in Cavia porcellus: isocitrate + NAD+ -> 2-oxoglutarate + CO2 + NADH + H+ [Plaut 1963]
Cofactors in Cavia porcellus: NAD+ [Plaut 1963]
Localisation in Cavia porcellus: mitochondrion [Plaut 1963]
Source tissue in Cavia porcellus: heart [Plaut 1963]

Protein in Columba livia: pigeon [Plaut 1963]
Natural substrates and products in Columba livia: isocitrate + NAD+ -> 2-oxoglutarate + CO2 + NADH + H+ [Plaut 1963]
Cofactors in Columba livia: NAD+ [Plaut 1963]
Localisation in Columba livia: mitochondrion [Plaut 1963]
Source tissue in Columba livia: muscle (breast muscle) [Plaut 1963]

Protein in Eremothecium gossypii: studied in [Kanamasa 2007]
Natural substrates and products in Eremothecium gossypii: isocitrate dehydrogenase is an essential enzyme for riboflavin production in Ashbya gossypii [Kanamasa 2007]
Localisation in Eremothecium gossypii: mitochondrion [Kanamasa 2007]
Names used in Eremothecium gossypii: ICDH1 [Kanamasa 2007]; NAD+-dependent isocitrate dehydrogenase 1 [Kanamasa 2007]

Protein in Methylobacillus flagellatus ATCC51484: studied in [Romkina 2017]
Natural substrates and products in Methylobacillus flagellatus ATCC51484: isocitrate + NAD+ <=> 2-oxoglutarate + CO2 + NADH + H+ [Romkina 2017]
Substrates and products in Methylobacillus flagellatus ATCC51484: isocitrate + APAD+ <=> 2-oxoglutarate + CO2 + APADH (55% activity compared to NAD+) [Romkina 2017]; isocitrate + NAD+ <=> 2-oxoglutarate + CO2 + NADH + H+ (100% activity) [Romkina 2017]; isocitrate + NHD+ <=> 2-oxoglutarate + CO2 + NHDH (4.0% activity compared to NAD+) [Romkina 2017]

Protein in Zymomonas mobilis ATCC 10988: ssp. mobiliss [Wang 2012]
Natural substrates and products in Zymomonas mobilis ATCC 10988: isocitrate + NAD+ -> 2-oxoglutarate + CO2 + NADH + H+ [Wang 2012]
Substrates and products in Zymomonas mobilis ATCC 10988: isocitrate + NAD+ -> 2-oxoglutarate + CO2 + NADH + H+ (poor performance of the recombinant ZmIDH in decarboxylation) [Wang 2012]; isocitrate + NADP+ -> 2-oxoglutarate + CO2 + NADPH + H+ (poor performance of the recombinant ZmIDH in decarboxylation) [Wang 2012]

Protein in Trypanosoma brucei brucei ILtat 1.4: studied in [Wang 2017]
Natural substrates and products in Trypanosoma brucei brucei ILtat 1.4: isocitrate + NAD+ -> 2-oxoglutarate + CO2 + NADH + H+ [Wang 2017]
Substrates and products in Trypanosoma brucei brucei ILtat 1.4: isocitrate + NAD+ -> 2-oxoglutarate + CO2 + NADH + H+ (the enzyme has considerably high activity with NAD+ compared with NADP+ as electron acceptor) [Wang 2017]; isocitrate + NADP+ -> 2-oxoglutarate + CO2 + NADPH + H+ (the enzyme has considerably high activity with NAD+ compared with NADP+ as electron acceptor) [Wang 2017]

Protein in Acidithiobacillus thiooxidans ON107: icd (Q8GAX0) [Inoue 2002]
Natural substrates and products in Acidithiobacillus thiooxidans ON107: isocitrate + NAD+ -> 2-oxoglutarate + CO2 + NADH + H+ [Inoue 2002]
Substrates and products in Acidithiobacillus thiooxidans ON107: isocitrate + NADP+ <=> 2-oxoglutarate + CO2 + NADPH + H+ [Inoue 2002]

Protein in Arabidopsis thaliana Landsberg: Landsberg [Lin 2004]
Natural substrates and products in Arabidopsis thaliana Landsberg: isocitrate + NAD+ -> 2-oxoglutarate + CO2 + NADH + H+ (key enzyme in the Krebs cycle) [Lin 2004]
Substrates and products in Arabidopsis thaliana Landsberg: isocitrate + NAD+ -> 2-oxoglutarate + CO2 + NADH + H+ (subunit IDH-I can substitute for a deficient mutant subunit IDH-II) [Lin 2004]

Protein in Saccharomyces cerevisiae MMY011: studied in [Hu 2006b, Anderson 2005, Hu 2006c, Lin 2008, Garcia 2009]
Substrates and products in Saccharomyces cerevisiae MMY011: D-isocitrate + NAD+ => 2-oxoglutarate + CO2 + NADH [Hu 2006b, Anderson 2005, Hu 2006c]; D-isocitrate + NAD+ -> 2-oxoglutarate + CO2 + NADH [Garcia 2009]

Protein in Congregibacter litoralis KT71: KT71_12905 (A4ADB8) [Wu 2015]
Natural substrates and products in Congregibacter litoralis KT71: isocitrate + NAD+ -> 2-oxoglutarate + CO2 + NADH + H+ [Wu 2015]
Substrates and products in Congregibacter litoralis KT71: isocitrate + NADP+ -> 2-oxoglutarate + CO2 + NADPH + H+ (activity with enzyme mutant D487R/L488H, not the wild-type enzyme) [Wu 2015]

Protein in Campylobacter curvus 525.92: A0A0M4S9Q1 [Wang 2015]
Natural substrates and products in Campylobacter curvus 525.92: isocitrate + NAD+ -> 2-oxoglutarate + CO2 + NADH + H+ [Wang 2015]
Substrates and products in Campylobacter curvus 525.92: isocitrate + NADP+ -> 2-oxoglutarate + CO2 + NADPH + H+ (very low activity) [Wang 2015]

Protein in Campylobacter sp. FOBRC14: J4X756 [Wang 2015]
Natural substrates and products in Campylobacter sp. FOBRC14: isocitrate + NAD+ -> 2-oxoglutarate + CO2 + NADH + H+ [Wang 2015]
Substrates and products in Campylobacter sp. FOBRC14: isocitrate + NADP+ -> 2-oxoglutarate + CO2 + NADPH + H+ (very low activity) [Wang 2015]

Protein in Micromonas commoda RCC299: IDHP (C1E5X2) [Wang 2015]
Natural substrates and products in Micromonas commoda RCC299: isocitrate + NAD+ -> 2-oxoglutarate + CO2 + NADH + H+ [Wang 2015]
Substrates and products in Micromonas commoda RCC299: isocitrate + NADP+ -> 2-oxoglutarate + CO2 + NADPH + H+ (very low activity) [Wang 2015]

Protein in Ostreococcus sp. 'lucimarinus' CCE9901: OSTLU_29641 (A4SBK5) [Wang 2015]
Natural substrates and products in Ostreococcus sp. 'lucimarinus' CCE9901: isocitrate + NAD+ -> 2-oxoglutarate + CO2 + NADH + H+ [Wang 2015]
Substrates and products in Ostreococcus sp. 'lucimarinus' CCE9901: isocitrate + NADP+ -> 2-oxoglutarate + CO2 + NADPH + H+ (very low activity) [Wang 2015]

Protein in Campylobacter concisus DSM9716: studied in [Wang 2019]
Natural substrates and products in Campylobacter concisus DSM9716: isocitrate + NAD+ -> 2-oxoglutarate + CO2 + NADH + H+ [Wang 2019]
Substrates and products in Campylobacter concisus DSM9716: isocitrate + NADP+ -> 2-oxoglutarate + CO2 + NADPH + H+ (the enzyme has weak activity with NADP+) [Wang 2019]

Protein in Phaeodactylum tricornutum FACHB-2174: studied in [Huang 2020]
Natural substrates and products in Phaeodactylum tricornutum FACHB-2174: isocitrate + NAD+ -> 2-oxoglutarate + CO2 + NADH + H+ [Huang 2020]
Substrates and products in Phaeodactylum tricornutum FACHB-2174: the enzyme has no detectable activity with NADP+ [Huang 2020]

Protein in Pseudomonas sp. W 6: W 6 [Hoffmann 1980]
Natural substrates and products in Pseudomonas sp. W 6: isocitrate + NAD+ -> 2-oxoglutarate + CO2 + NADH + H+ [Hoffmann 1980]

Protein in Mycobacterium tuberculosis H37Rv: studied in [Hatzopoulos 2008]
Substrates and products in Mycobacterium tuberculosis H37Rv: D-isocitrate + NAD+ -> 2-oxoglutarate + CO2 + NADH [Hatzopoulos 2008]

Protein in Rhodotorula toruloides AS 2.1389: G1APK2, G1APK3 (G1APK2: gene RtIDH1; gene RtIDH1; G1APK3: gene RtIDH2; gene RtIDH2) [Yang 2012]
Natural substrates and products in Rhodotorula toruloides AS 2.1389: isocitrate + NAD+ -> 2-oxoglutarate + CO2 + NADH + H+ [Yang 2012]

References:
[Plaut 1963] Plaut, G.W.E. Isocitrate dehydrogenase (1963), The Enzymes, 2nd Ed. (Boyer, P. D. , Lardy, H. , Myrbäck, K. , eds. ), 7, 105-126.
[Hoffmann 1980] Hoffmann, K.H.; Babel, W. Regulation of NAD+- and NADP+-linked isocitrate dehydrogenase in the obligate methylotrophic bacterium Pseudomonas W6 (1980), Z. Allg. Mikrobiol., 20, 399-404.
[Tezuka 1982] Tezuka, T.; Laties, G.G. Isolation and characterization of inner membrane-associated and matrix NAD-specific isocitrate dehydrogenase in potato mitochondria (1982), Plant Physiol., 72, 959-963.
[Bulos 1984] Bulos, B.A.; Thomas, B.J.; Sacktor, B. Calcium inhibition of the NAD+-linked isocitrate dehydrogenase from blowfly flight muscle mitochondria (1984), J. Biol. Chem., 259, 10232-10237.
[Inoue 2002] Inoue, H.; Tamura, T.; Ehara, N.; Nishito, A.; Nakayama, Y.; Maekawa, M.; Imada, K.; Tanaka, H.; Inagaki, K. Biochemical and molecular characterization of the NAD(+)-dependent isocitrate dehydrogenase from the chemolithotroph Acidithiobacillus thiooxidans (2002), FEMS Microbiol. Lett., 214, 127-132.
[Lin 2004] Lin, M.; Behal, R.H.; Oliver, D.J. Characterization of a mutation in the IDH-II subunit of the NAD+-dependent isocitrate dehydrogenase from Arabidopsis thaliana (2004), Plant Sci., 166, 983-988.
[Mitchell 1996] Mitchell, C.G. Identification of a multienzyme complex of the tricarboxylic acid cycle enzymes containing citrate synthase isoenzymes from pseudomonas aeruginosa (1996), Biochem. J., 313, 769-774.
[Hu 2006b] Hu, G.; McAlister-Henn, L. Novel allosteric properties produced by residue substitutions in the subunit interface of yeast NAD+-specific isocitrate dehydrogenase (2006), Arch. Biochem. Biophys., 453, 207-216.
[Anderson 2005] Anderson, S.L.; Lin, A.P.; McAlister-Henn, L. Analysis of interactions with mitochondrial mRNA using mutant forms of yeast NAD(+)-specific isocitrate dehydrogenase (2005), Biochemistry, 44, 16776-16784.
[Hu 2006c] Hu, G.; Lin, A.P.; McAlister-Henn, L. Physiological consequences of loss of allosteric activation of yeast NAD+-specific isocitrate dehydrogenase (2006), J. Biol. Chem., 281, 16935-16942.
[Abiko 2005] Abiko, T.; Obara, M.; Ushioda, A.; Hayakawa, T.; Hodges, M.; Yamaya, T. Localization of NAD-isocitrate dehydrogenase and glutamate dehydrogenase in rice roots: candidates for providing carbon skeletons to NADH-glutamate synthase (2005), Plant Cell Physiol., 46, 1724-1734.
[Lin 2008] Lin, A.P.; Hakala, K.W.; Weintraub, S.T.; McAlister-Henn, L. Suppression of metabolic defects of yeast isocitrate dehydrogenase and aconitase mutants by loss of citrate synthase (2008), Arch. Biochem. Biophys., 474, 205-212.
[Kanamasa 2007] Kanamasa, S.; Tajima, S.; Park, E.Y. Isocitrate dehydrogenase and isocitrate lyase are essential enzymes for riboflavin production in Ashbya gossypii (2007), Biotechnol. Bioprocess Eng., 12, 92-99.
[Hatzopoulos 2008] Hatzopoulos, G.N.; Kefala, G.; Mueller-Dieckmann, J. Cloning, expression, purification, crystallization and preliminary X-ray crystallographic analysis of isocitrate dehydrogenase 2 (Rv0066c) from Mycobacterium tuberculosis (2008), Acta Crystallogr. Sect. F, 64, 1139-1142.
[Garcia 2009] Garcia, J.A.; Minard, K.I.; Lin, A.P.; McAlister-Henn, L. Disulfide bond formation in yeast NAD+-specific isocitrate dehydrogenase (2009), Biochemistry, 48, 8869-8878.
[Yang 2012] Yang, F.; Zhang, S.; Zhou, Y.J.; Zhu, Z.; Lin, X.; Zhao, Z.K. Characterization of the mitochondrial NAD+-dependent isocitrate dehydrogenase of the oleaginous yeast Rhodosporidium toruloides (2012), Appl. Microbiol. Biotechnol., 94, 1095-1105.
[Wang 2012] Wang, P.; Jin, M.; Zhu, G. Biochemical and molecular characterization of NAD(+)-dependent isocitrate dehydrogenase from the ethanologenic bacterium Zymomonas mobilis (2012), FEMS Microbiol. Lett., 327, 134-141.
[Wu 2015] Wu, M.; Tian, C.; Cheng, H.; Xu, L.; Wang, P.; Zhu, G. A novel type II NAD+-specific isocitrate dehydrogenase from the marine bacterium Congregibacter litoralis KT71 (2015), PLoS ONE, 10, e0125229.
[Wang 2015] Wang, P.; Lv, C.; Zhu, G. Novel type II and monomeric NAD+ specific isocitrate dehydrogenases: phylogenetic affinity, enzymatic characterization, and evolutionary implication (2015), Sci. Rep., 5, 9150.
[Wang 2019] Wang, P.; Chen, X.; Yang, J.; Pei, Y.; Bian, M.; Zhu, G. Characterization of the nicotinamide adenine dinucleotides (NAD+ and NADP+) binding sites of the monomeric isocitrate dehydrogenases from Campylobacter species (2019), Biochimie, 160, 148-155 .
[Huang 2020] Huang, S.P.; Zhou, L.C.; Wen, B.; Wang, P.; Zhu, G.P. Biochemical characterization and crystal structure of a novel NAD+-dependent isocitrate dehydrogenase from Phaeodactylum tricornutum (2020), Int. J. Mol. Sci., 21, 5915 .
[Romkina 2017] Romkina, A.; Kiriukhin, M. Biochemical and molecular characterization of the isocitrate dehydrogenase with dual coenzyme specificity from the obligate methylotroph Methylobacillus flagellatus (2017), PLoS ONE, 12, e0176056 .
[Wang 2017] Wang, X.; Inaoka, D.K.; Shiba, T.; Balogun, E.O.; Allmann, S.; Watanabe, Y.I.; Boshart, M.; Kita, K.; Harada, S. Expression, purification, and crystallization of type 1 isocitrate dehydrogenase from Trypanosoma brucei (2017), Protein Expr. Purif., 138, 56-62 .